Ortholog: two-component system, OmpR family, sensor histidine kinase KdpD
KEGG ortholog K07646
Symbol: kdpD
EC: 2.7.13.3

[Pathways]
Two-component system (map02020)

[Functional classification]
KEGG Orthology (KO) > Brite Hierarchies > Protein families: metabolism > Protein kinases
KEGG Orthology (KO) > Brite Hierarchies > Protein families: signaling and cellular processes > Two-component system
Enzymes > 2. Transferases > 2.7  Transferring phosphorus-containing groups > 2.7.13  Protein-histidine kinases > 2.7.13.3  histidine kinase
Protein kinases > Histidine kinases > OmpR family
Two-component system > OmpR family > KdpD-KdpE (potassium transport)

[Genes in model organisms]
Escherichia coli K-12 MG1655: kdpD
Mycobacterium tuberculosis H37Rv: kdpD
Pseudomonas aeruginosa PAO1: kdpD
Synechocystis sp. PCC 6803: kdpD

[Cross-references]
COG: COG2205
GO: 0000155

[References]
Walderhaug MO et al. KdpD and KdpE, proteins that control expression of the kdpABC operon, are members of the two-component sensor-effector class of regulators. J Bacteriol 174:2152-9 (1992) PMID:1532388
